ACOT11 (Acyl-coenzyme A thioesterase 11, Q8WXI4, 2), Homo sapiens
============================================================

Lipid metabolism enzyme curated in SwissLipids (SLP:000001186). Curated reactions: 4.

1. hexadecanoyl-CoA + H2O => CoA + hexadecanoate + H+ (RHEA:16646)
2. tetradecanoyl-CoA + H2O => CoA + H+ + tetradecanoate (RHEA:40120)
3. H2O + dodecanoyl-CoA => CoA + H+ + dodecanoate (RHEA:30136)
4. butanoyl-CoA + H2O => CoA + H+ + butyrate (RHEA:40112)